olanzapine
Type: chemical
Organism: Homo sapiens
Identifier: CHEBI:7735

Targets:
1. olanzapine (chemical) up-regulates the activity of HTR1A by chemical activation. PMID 9760039, PMID 8935801
2. olanzapine (chemical) up-regulates the activity of HTR1B by chemical activation. PMID 8935801
3. olanzapine (chemical) up-regulates the activity of HTR1D by chemical activation. PMID 8935801
4. olanzapine (chemical) up-regulates the activity of HTR1E by chemical activation. PMID 8935801
5. olanzapine (chemical) up-regulates the activity of HTR1F by chemical activation. PMID 8935801
6. olanzapine (chemical) down-regulates the activity of HRH1 by chemical inhibition. PMID 8935801
7. olanzapine (chemical) down-regulates the activity of HTR2A by chemical inhibition. PMID 8935801